Metabolic flexibility of mitochondrial respiratory chain disorders predicted by computer modelling
Metabolic flexibility of mitochondrial respiratory chain disorders predicted by computer modelling. Łukasz P Zieliński, et al. Mitochondrion. 2016 Nov;31:45-55. PMC5115619, F2

Summary of simulations on the effect of complex I deficiency on metabolism.As flux through complex I was inhibited in the simulations (grey), capacity to oxidise mitochondrial NADH was reduced, affecting the quinone pool, and decreasing ATP production. The model predicted several alternative pathways to compensate for the reduced capacity mitochondrial NADH oxidation and compensate for loss in ATP production. First, the activity of the malate aspartate shuttle was replaced by the glycerol phosphate shuttle, and mitochondrial NADH was oxidised by a proline cycle (orange). Second, glycolysis was reduced (although lactate efflux increased), whereas β-oxidation of fatty acids increased (red). Enzymes for the β-oxidation of fatty acids catalysed a cycle (red and purple) that oxidised mitochondrial NADPH and reduced the quinone pool via FADH2 and the ETF. Third, a hypothetical folate shuttle (blue) emerged that used THF metabolism and the pentose phosphate pathway to import NADPH to the mitochondrion.
